Target: IL21R+IL2RG
Organism: Homo sapiens
Identifier: complex of P31785_Q9HBE5

Regulation collected from pathway and interaction resources:
1. IL21 (Interleukin-21) acts on IL21R+IL2RG [CellChatDB, CellPhoneDB, HPMR, ICELLNET; PMID 11418623, 11016959]

Intercellular roles and location: cell surface, extracellular, plasma membrane, plasma membrane transmembrane, receptor, transmembrane